# Neu-Laxova syndrome
KEGG disease H02117
Category: Inherited metabolic disorder

Neu-Laxova syndrome (NLS) is an autosomal recessive multiple malformation syndrome characterized by a recognizable pattern of severe malformations leading to prenatal or early postnatal lethality. It is characterized by ichthyosis, marked intrauterine growth restriction (IUGR), microcephaly, short neck, central nervous system anomalies, limb deformities, hypoplastic lungs, edema, and abnormal facial features. NLS is genetically heterogeneous and can be caused by mutations in the genes encoding enzymes of the L-serine biosynthesis pathway.

## Genes
  PHGDH (phosphoglycerate dehydrogenase)
  PSAT1 (phosphoserine aminotransferase 1)

## Pathways
  Glycine, serine and threonine metabolism (hsa00260)
  Vitamin B6 metabolism (hsa00750)

## Networks
  Glycine, serine and arginine metabolism (nt06033)

## Classification
  Human diseases in ICD-11 classification > 20 Developmental anomalies > Multiple developmental anomalies or syndromes > LD20  Syndromes with central nervous system anomalies as a major feature
  Pathway-based classification of diseases > Amino acid metabolism > nt06033  Glycine, serine and arginine metabolism

## Comment
  See also H01079, H01082, and H02116.

## Cross-references
  ICD-11: LD20.1
  MeSH: C536405
  OMIM: 256520 616038

## References
  Neu RL et al. A lethal syndrome of microcephaly with multiple congenital anomalies in three siblings. Pediatrics 47:610-2 (1971) PMID:5547878
  Manning MA et al. Neu-Laxova syndrome: detailed prenatal diagnostic and post-mortem findings and literature review. Am J Med Genet A 125A:240-9 (2004) doi:10.1002/ajmg.a.20467
  Shaheen R et al. Neu-Laxova syndrome, an inborn error of serine metabolism, is caused by mutations in PHGDH. Am J Hum Genet 94:898-904 (2014) doi:10.1016/j.ajhg.2014.04.015
  Acuna-Hidalgo R et al. Neu-Laxova syndrome is a heterogeneous metabolic disorder caused by defects in enzymes of the L-serine biosynthesis pathway. Am J Hum Genet 95:285-93 (2014) doi:10.1016/j.ajhg.2014.07.012
